MNXR202726: reaction in the MetaNetX namespace

Reaction: IMP + 2 H(+) + 2 phosphate = ITP + 2 H2O
Mass and charge balanced.

The same reaction in each source database:
- Rhea 77735: ITP + 2 H2O = IMP + 2 phosphate + 2 H(+)
